Nucleotides in Mus musculus
Subsystem of iMM1415, a genome-scale metabolic model of Mus musculus. It holds 164 reactions and 102 genes.

1. Adenylate cyclase (ADNCYC), EC 4.6.1.1
   ATP C10H12N5O13P3 => CAMP C10H11N5O6P + Diphosphate  (cytosol)
   Genes: Adcy6 or Adcy10 or Adcy3 or Adcy6 or Adcy8 or Adcy2 or Adcy7 or Adcy1 or Adcy4 or Adcy9 or Adcy5

2. 3',5'-cyclic-nucleotide phosphodiesterase (PDE1), EC 3.1.4.53, 3.1.4.17
   CAMP C10H11N5O6P + H2O => AMP C10H12N5O7P + H+  (cytosol)
   Genes: Pde3a or Pde4b or Pde8a or Pde1b or Pde7a or Pde4c or Pde7a or Pde1c or Pde4d or Pde1a or Pde3b or Pde8b or Pde10a or Pde8a or Pde3b or Pde2a or Pde1a or Pde8a or Pde11a or Pde7b or Pde8a or Pde8a

3. Adenosine kinase (ADNK1), EC 2.7.1.74, 2.7.1.20
   Adenosine + ATP C10H12N5O13P3 => ADP C10H12N5O10P2 + AMP C10H12N5O7P + H+  (cytosol)
   Genes: Adk or Adk

4. Adenosine kinase, mitochondria (ADNK1m), EC 2.7.1.74, 2.7.1.20
   Adenosine + ATP C10H12N5O13P3 => ADP C10H12N5O10P2 + AMP C10H12N5O7P + H+  (mitochondria)

5. ADPglucose diphosphatase (ADPGLC), EC 3.6.1.21, 3.6.1.13, 3.6.1.9
   ADPglucose C16H23N5O15P2 + H2O => AMP C10H12N5O7P + D-Glucose 1-phosphate + 2 H+  (cytosol)
   Genes: Nudt5

6. ADPmannose diphosphatase (ADPMAN), EC 3.6.1.21
   Adenosine-5'-Diphosphate-D-Mannose + H2O => AMP C10H12N5O7P + 2 H+ + D-Mannose 1-phosphate  (cytosol)
   Genes: Nudt5

7. ADPribose diphosphatase (ADPRDP), EC 3.6.1.13
   ADPribose C15H21N5O14P2 + H2O => AMP C10H12N5O7P + 2 H+ + Alpha-D-Ribose 5-phosphate  (cytosol)
   Genes: Nudt5

8. ADPribose diphosphatase (mitochondrial) (ADPRDPm), EC 3.6.1.13
   ADPribose C15H21N5O14P2 + H2O => AMP C10H12N5O7P + 2 H+ + Alpha-D-Ribose 5-phosphate  (mitochondria)
   Genes: Nudt9 or Nudt9 or Nudt9

9. Adenylate kinase (ADK1), EC 2.7.4.3
   AMP C10H12N5O7P + ATP C10H12N5O13P3 <=> 2 ADP C10H12N5O10P2  (cytosol)
   Genes: Ak7 or Ak1 or Ak5 or Ak5

10. Adentylate kinase (GTP) (ADK3), EC 2.7.4.10, 2.7.4.4
   AMP C10H12N5O7P + GTP C10H12N5O14P3 <=> ADP C10H12N5O10P2 + GDP C10H12N5O11P2  (cytosol)
   Genes: Ak5 or Ak5

11. Adentylate kinase  GTP (ADK3m), EC 2.7.4.10, 2.7.4.4
   AMP C10H12N5O7P + GTP C10H12N5O14P3 <=> ADP C10H12N5O10P2 + GDP C10H12N5O11P2  (mitochondria)
   Genes: Ak3

12. Adenosine monophosphate deaminase (AMPDA), EC 3.5.4.17, 3.5.4.6
   AMP C10H12N5O7P + H2O + H+ => IMP C10H11N4O8P + Ammonium  (cytosol)
   Genes: Ampd2 or Ampd1 or Ampd2 or Ampd3 or Ampd2

13. Adenylosuccinate synthase (ADSS), EC 6.3.4.4
   L-Aspartate + GTP C10H12N5O14P3 + IMP C10H11N4O8P => N6-(1,2-Dicarboxyethyl)-AMP + GDP C10H12N5O11P2 + 2 H+ + Phosphate  (cytosol)
   Genes: Adss2 or Adss1 or Adss1

14. Adenylsuccinate lyase (ADSL1r), EC 4.3.2.2
   N6-(1,2-Dicarboxyethyl)-AMP => AMP C10H12N5O7P + Fumarate  (cytosol)
   Genes: Adsl or Adsl

15. IMP dehydrogenase (IMPD), EC 1.1.1.205
   H2O + IMP C10H11N4O8P + Nicotinamide adenine dinucleotide => H+ + Nicotinamide adenine dinucleotide - reduced + Xanthosine 5'-phosphate  (cytosol)
   Genes: Impdh1 or Impdh2 or Impdh1

16. GMP synthase (GMPS2), EC 6.3.5.2
   ATP C10H12N5O13P3 + L-Glutamine + H2O + Xanthosine 5'-phosphate => AMP C10H12N5O7P + L-Glutamate + GMP C10H12N5O8P + 2 H+ + Diphosphate  (cytosol)
   Genes: Gmps

17. Guanylate kinase (GMP:ATP) (GK1), EC 2.7.4.8
   ATP C10H12N5O13P3 + GMP C10H12N5O8P <=> ADP C10H12N5O10P2 + GDP C10H12N5O11P2  (cytosol)
   Genes: Guk1

18. GMP reductase (GMPR), EC 1.7.1.7
   GMP C10H12N5O8P + 2 H+ + Nicotinamide adenine dinucleotide phosphate - reduced => IMP C10H11N4O8P + Nicotinamide adenine dinucleotide phosphate + Ammonium  (cytosol)
   Genes: Gmpr or Gmpr2 or Gmpr2 or Gmpr2

19. 5'-nucleotidase (GMP) (NTD9), EC 3.1.3.5
   GMP C10H12N5O8P + H2O => Guanosine + Phosphate  (cytosol)
   Genes: Nt5c2

20. 5'-nucleotidase (XMP) (NTD10), EC 3.1.3.5
   H2O + Xanthosine 5'-phosphate => Phosphate + Xanthosine  (cytosol)
   Genes: Nt5c2

21. Purine-nucleoside phosphorylase (Xanthosine) (PUNP7), EC 2.4.2.1, 2.4.2.-
   Phosphate + Xanthosine <=> Alpha-D-Ribose 1-phosphate + Xanthine  (cytosol)
   Genes: Pnp2

22. Purine-nucleoside phosphorylase (Adenosine) (PUNP1), EC 2.4.2.1
   Adenosine + Phosphate <=> Adenine + Alpha-D-Ribose 1-phosphate  (cytosol)
   Genes: Pnp2

23. Ap4A hydrolase, asymmetrically (AP4AH1), EC 3.6.1.61, 3.6.1.17
   P1,P4-Bis(5'-adenosyl) tetraphosphate + H2O => AMP C10H12N5O7P + ATP C10H12N5O13P3 + 2 H+  (cytosol)
   Genes: Nudt2 or Nudt2 or Nudt2

24. ATP:cytidine 5'-phosphotransferase (CYTDK1), EC 2.7.1.48, 2.7.1.213
   ATP C10H12N5O13P3 + Cytidine => ADP C10H12N5O10P2 + CMP C9H12N3O8P + H+  (cytosol)
   Genes: Uck2 or Uck1

25. Cytidylate kinase (CMP) (CYTK1), EC 2.7.4.25, 2.7.4.14
   ATP C10H12N5O13P3 + CMP C9H12N3O8P <=> ADP C10H12N5O10P2 + CDP C9H12N3O11P2  (cytosol)
   Genes: Cmpk1

26. Cytidylate kinase (CMP,dGTP) (CYTK10)
   CMP C9H12N3O8P + DGTP C10H12N5O13P3 <=> CDP C9H12N3O11P2 + DGDP C10H12N5O10P2  (cytosol)
   Genes: Cmpk1

27. Cytidylate kinase (CMP)(GTP) (CYTK3)
   CMP C9H12N3O8P + GTP C10H12N5O14P3 <=> CDP C9H12N3O11P2 + GDP C10H12N5O11P2  (cytosol)
   Genes: Ak5 or Ak5

28. Adenylate kinase (CYTK2_1)
   CTP C9H12N3O14P3 + DCMP C9H12N3O7P <=> CDP C9H12N3O11P2 + DCDP C9H12N3O10P2  (cytosol)
   Genes: Cmpk1

29. Adenylate kinase (CPK1)
   CMP C9H12N3O8P + CTP C9H12N3O14P3 <=> 2 CDP C9H12N3O11P2  (cytosol)
   Genes: Cmpk1

30. Cytidylate kinase (CMP,UTP) (CYTK7)
   CMP C9H12N3O8P + UTP C9H11N2O15P3 <=> CDP C9H12N3O11P2 + UDP C9H11N2O12P2  (cytosol)
   Genes: Cmpk1

31. Cytidylate kinase (CMP,dATP) (CYTK8)
   CMP C9H12N3O8P + DATP C10H12N5O12P3 <=> CDP C9H12N3O11P2 + DADP C10H12N5O9P2  (cytosol)
   Genes: Cmpk1

32. Cytidylate kinase (CMP,dCTP) (CYTK9)
   CMP C9H12N3O8P + DCTP C9H12N3O13P3 <=> CDP C9H12N3O11P2 + DCDP C9H12N3O10P2  (cytosol)
   Genes: Cmpk1

33. Nucleoside-diphosphate kinase (ATP:CDP) (NDPK3), EC 2.7.4.6
   ATP C10H12N5O13P3 + CDP C9H12N3O11P2 <=> ADP C10H12N5O10P2 + CTP C9H12N3O14P3  (cytosol)
   Genes: Nme3 or Nme7 or (Nme2 and Nme1) or Nme7 or Nme6 or (Nme2 and Nme1)

34. UMP kinase (CTP) (UMPK2)
   CTP C9H12N3O14P3 + UMP C9H11N2O9P <=> CDP C9H12N3O11P2 + UDP C9H11N2O12P2  (cytosol)
   Genes: Cmpk1

35. Ribonucleoside-diphosphate reductase (CDP) (RNDR3), EC 1.17.4.1
   CDP C9H12N3O11P2 + Reduced thioredoxin => DCDP C9H12N3O10P2 + H2O + Oxidized thioredoxin  (cytosol)
   Genes: Rrm1 and Rrm2

36. Cytidylate kinase (dCMP,dGTP) (CYTK11)
   DCMP C9H12N3O7P + DGTP C10H12N5O13P3 <=> DCDP C9H12N3O10P2 + DGDP C10H12N5O10P2  (cytosol)
   Genes: Cmpk1

37. Cytidylate kinase (dCMP,dCTP) (CYTK12)
   DCMP C9H12N3O7P + DCTP C9H12N3O13P3 <=> 2 DCDP C9H12N3O10P2  (cytosol)
   Genes: Cmpk1

38. Cytidylate kinase (dCMP,dATP) (CYTK13)
   DATP C10H12N5O12P3 + DCMP C9H12N3O7P <=> DADP C10H12N5O9P2 + DCDP C9H12N3O10P2  (cytosol)
   Genes: Cmpk1

39. Adenylate kinase (d form) (ADKd)
   DAMP C10H12N5O6P + DATP C10H12N5O12P3 <=> 2 DADP C10H12N5O9P2  (cytosol)
   Genes: Ak5 or Ak5

40. Nucleoside-diphosphate kinase (ATP:dADP) (NDPK8), EC 2.7.4.6
   ATP C10H12N5O13P3 + DADP C10H12N5O9P2 <=> ADP C10H12N5O10P2 + DATP C10H12N5O12P3  (cytosol)
   Genes: Nme3 or (Nme2 and Nme1) or Nme6 or Nme7 or Nme7 or (Nme2 and Nme1)

41. UMP kinase (dATP) (UMPK5)
   DATP C10H12N5O12P3 + UMP C9H11N2O9P <=> DADP C10H12N5O9P2 + UDP C9H11N2O12P2  (cytosol)
   Genes: Cmpk1

42. Cytidylate kinase (dCMP,UTP) (CYTK14)
   DCMP C9H12N3O7P + UTP C9H11N2O15P3 <=> DCDP C9H12N3O10P2 + UDP C9H11N2O12P2  (cytosol)
   Genes: Cmpk1

43. Cytidylate kinase (dCMP) (CYTK2), EC 2.7.4.13, 2.7.4.14, 2.7.4.25
   ATP C10H12N5O13P3 + DCMP C9H12N3O7P <=> ADP C10H12N5O10P2 + DCDP C9H12N3O10P2  (cytosol)
   Genes: Cmpk1

44. Cytidylate kinase (dCMP)(GTP) (CYTK4)
   DCMP C9H12N3O7P + GTP C10H12N5O14P3 <=> DCDP C9H12N3O10P2 + GDP C10H12N5O11P2  (cytosol)
   Genes: Ak5 or Ak5

45. Nucleoside-diphosphate kinase (ATP:dCDP) (NDPK7), EC 2.7.4.6
   ATP C10H12N5O13P3 + DCDP C9H12N3O10P2 <=> ADP C10H12N5O10P2 + DCTP C9H12N3O13P3  (cytosol)
   Genes: Nme3 or (Nme2 and Nme1) or Nme6 or Nme7 or Nme7 or (Nme2 and Nme1)

46. UMP kinase (dCTP) (UMPK6)
   DCTP C9H12N3O13P3 + UMP C9H11N2O9P <=> DCDP C9H12N3O10P2 + UDP C9H11N2O12P2  (cytosol)
   Genes: Cmpk1

47. Nucleoside-diphosphatase (dCDP) (NDP6), EC 3.6.1.6, 3.6.1.12
   DCDP C9H12N3O10P2 + H2O => DCMP C9H12N3O7P + H+ + Phosphate  (cytosol)

48. Nucleoside-diphosphate kinase (ATP:UDP) (NDPK2), EC 2.7.4.6
   ATP C10H12N5O13P3 + UDP C9H11N2O12P2 <=> ADP C10H12N5O10P2 + UTP C9H11N2O15P3  (cytosol)
   Genes: Nme3 or Nme7 or (Nme2 and Nme1) or Nme6 or (Nme2 and Nme1) or Nme7

49. CTP synthase  NH3 (CTPS1), EC 6.3.4.2
   ATP C10H12N5O13P3 + Ammonium + UTP C9H11N2O15P3 => ADP C10H12N5O10P2 + CTP C9H12N3O14P3 + 2 H+ + Phosphate  (cytosol)
   Genes: Ctps1

50. UMP kinase (UTP) (UMPK3)
   UMP C9H11N2O9P + UTP C9H11N2O15P3 <=> 2 UDP C9H11N2O12P2  (cytosol)
   Genes: Cmpk1

51. Ribonucleoside-diphosphate reductase (UDP) (RNDR4), EC 1.17.4.1
   Reduced thioredoxin + UDP C9H11N2O12P2 => DUDP C9H11N2O11P2 + H2O + Oxidized thioredoxin  (cytosol)
   Genes: Rrm1 and Rrm2

52. Nucleoside-diphosphate kinase (ATP:dUDP) (NDPK6), EC 2.7.4.6
   ATP C10H12N5O13P3 + DUDP C9H11N2O11P2 <=> ADP C10H12N5O10P2 + DUTP C9H11N2O14P3  (cytosol)
   Genes: Nme3 or (Nme2 and Nme1) or Nme6 or Nme7 or Nme7 or (Nme2 and Nme1)

53. Nucleoside-diphosphatase (dUDP) (NDP8), EC 3.6.1.23
   DUDP C9H11N2O11P2 + H2O => DUMP C9H11N2O8P + H+ + Phosphate  (cytosol)
   Genes: Dtymk

54. Thymidylate synthase (TMDS), EC 2.1.1.45
   DUMP C9H11N2O8P + 5,10-Methylenetetrahydrofolate => 7,8-Dihydrofolate + DTMP C10H13N2O8P  (cytosol)
   Genes: Tyms

55. DTMP kinase (DTMPK), EC 2.7.4.13, 2.7.4.12, 2.7.4.9
   ATP C10H12N5O13P3 + DTMP C10H13N2O8P <=> ADP C10H12N5O10P2 + DTDP C10H13N2O11P2  (cytosol)
   Genes: Dtymk

56. Nucleoside-diphosphate kinase (ATP:dTDP) (NDPK4), EC 2.7.4.6
   ATP C10H12N5O13P3 + DTDP C10H13N2O11P2 <=> ADP C10H12N5O10P2 + DTTP C10H13N2O14P3  (cytosol)
   Genes: Nme3 or (Nme2 and Nme1) or Nme6 or Nme7 or Nme7 or (Nme2 and Nme1)

57. Thioredoxin reductase (NADPH) (TRDR), EC 1.8.1.9, 1.6.4.5
   H+ + Nicotinamide adenine dinucleotide phosphate - reduced + Oxidized thioredoxin => Nicotinamide adenine dinucleotide phosphate + Reduced thioredoxin  (cytosol)
   Genes: Txnrd1 or Txnrd1 or Txnrd1 or Txnrd1

58. Ribonucleoside-diphosphate reductase (ADP) (RNDR1), EC 1.17.4.1
   ADP C10H12N5O10P2 + Reduced thioredoxin => DADP C10H12N5O9P2 + H2O + Oxidized thioredoxin  (cytosol)
   Genes: Rrm1 and Rrm2

59. Ribonucleoside-diphosphate reductase (GDP) (RNDR2), EC 1.17.4.1
   GDP C10H12N5O11P2 + Reduced thioredoxin => DGDP C10H12N5O10P2 + H2O + Oxidized thioredoxin  (cytosol)
   Genes: Rrm1 and Rrm2

60. Deoxyguanylate kinase (dGMP:ATP) (DGK1), EC 2.7.4.13, 2.7.4.12, 2.7.4.8
   ATP C10H12N5O13P3 + DGMP C10H12N5O7P <=> ADP C10H12N5O10P2 + DGDP C10H12N5O10P2  (cytosol)
   Genes: Guk1

61. Nucleoside-diphosphate kinase (ATP:dGDP) (NDPK5), EC 2.7.4.6
   ATP C10H12N5O13P3 + DGDP C10H12N5O10P2 <=> ADP C10H12N5O10P2 + DGTP C10H12N5O13P3  (cytosol)
   Genes: Nme3 or (Nme2 and Nme1) or Nme6 or Nme7 or Nme7 or (Nme2 and Nme1)

62. UMP kinase (dGTP) (UMPK7)
   DGTP C10H12N5O13P3 + UMP C9H11N2O9P <=> DGDP C10H12N5O10P2 + UDP C9H11N2O12P2  (cytosol)
   Genes: Cmpk1

63. UMP kinase (UMPK), EC 2.7.4.4, 2.7.4.22, 2.7.4.14
   ATP C10H12N5O13P3 + UMP C9H11N2O9P <=> ADP C10H12N5O10P2 + UDP C9H11N2O12P2  (cytosol)
   Genes: Cmpk1

64. UMP kinase (GTP) (UMPK4)
   GTP C10H12N5O14P3 + UMP C9H11N2O9P <=> GDP C10H12N5O11P2 + UDP C9H11N2O12P2  (cytosol)
   Genes: Cmpk1

65. Cytidine kinase (ATP), mitochondrial (CYTDK2m), EC 2.7.1.48, 2.7.1.213
   ATP C10H12N5O13P3 + Cytidine => ADP C10H12N5O10P2 + CMP C9H12N3O8P + H+  (mitochondria)

66. Cytidylate kinase (CMP),mitochondrial (CYTK1m), EC 2.7.4.25, 2.7.4.14
   ATP C10H12N5O13P3 + CMP C9H12N3O8P <=> ADP C10H12N5O10P2 + CDP C9H12N3O11P2  (mitochondria)

67. ATP:CDP phosphotransferase, mitochondria (NDPK3m), EC 2.7.4.6
   ATP C10H12N5O13P3 + CDP C9H12N3O11P2 <=> ADP C10H12N5O10P2 + CTP C9H12N3O14P3  (mitochondria)
   Genes: Nme4

68. Cytidine deaminase, nuclear (CYTDn), EC 3.5.4.5
   Cytidine + H2O + H+ => Ammonium + Uridine  (nucleus)
   Genes: Aicda

69. Cytidylate kinase (CMP),nuclear (CYTK1n), EC 2.7.4.25, 2.7.4.14
   ATP C10H12N5O13P3 + CMP C9H12N3O8P <=> ADP C10H12N5O10P2 + CDP C9H12N3O11P2  (nucleus)
   Genes: Cmpk1

70. Cytidylate kinase (CMP,dGTP),nuclear (CYTK10n)
   CMP C9H12N3O8P + DGTP C10H12N5O13P3 <=> CDP C9H12N3O11P2 + DGDP C10H12N5O10P2  (nucleus)
   Genes: Cmpk1

71. Cytidylate kinase (dCMP,CTP),nuclear (CYTK3n)
   CTP C9H12N3O14P3 + DCMP C9H12N3O7P <=> CDP C9H12N3O11P2 + DCDP C9H12N3O10P2  (nucleus)
   Genes: Cmpk1

72. Cytidylate kinase (CMP),nuclear (CYTK5n)
   CMP C9H12N3O8P + GTP C10H12N5O14P3 <=> CDP C9H12N3O11P2 + GDP C10H12N5O11P2  (nucleus)
   Genes: Cmpk1

73. Cytidylate kinase (CMP,CTP),nuclear (CYTK6n)
   CMP C9H12N3O8P + CTP C9H12N3O14P3 <=> 2 CDP C9H12N3O11P2  (nucleus)
   Genes: Cmpk1

74. Cytidylate kinase (CMP,UTP),nuclear (CYTK7n)
   CMP C9H12N3O8P + UTP C9H11N2O15P3 <=> CDP C9H12N3O11P2 + UDP C9H11N2O12P2  (nucleus)
   Genes: Cmpk1

75. Cytidylate kinase (CMP,dATP),nuclear (CYTK8n)
   CMP C9H12N3O8P + DATP C10H12N5O12P3 <=> CDP C9H12N3O11P2 + DADP C10H12N5O9P2  (nucleus)
   Genes: Cmpk1

76. Cytidylate kinase (CMP,dCTP),nuclear (CYTK9n)
   CMP C9H12N3O8P + DCTP C9H12N3O13P3 <=> CDP C9H12N3O11P2 + DCDP C9H12N3O10P2  (nucleus)
   Genes: Cmpk1

77. Nucleoside-diphosphate kinase (ATP:CDP),nuclear (NDPK3n), EC 2.7.4.6
   ATP C10H12N5O13P3 + CDP C9H12N3O11P2 <=> ADP C10H12N5O10P2 + CTP C9H12N3O14P3  (nucleus)
   Genes: (Nme2 and Nme1) or (Nme1 and Nme2)

78. UMP kinase (CTP),nuclear (UMPK2n)
   CTP C9H12N3O14P3 + UMP C9H11N2O9P <=> CDP C9H12N3O11P2 + UDP C9H11N2O12P2  (nucleus)
   Genes: Cmpk1

79. Cytidylate kinase (dCMP,CTP),nuclear (CYTK14n)
   DCMP C9H12N3O7P + UTP C9H11N2O15P3 <=> DCDP C9H12N3O10P2 + UDP C9H11N2O12P2  (nucleus)
   Genes: Cmpk1

80. Cytidylate kinase (dCMP,dGTP),nuclear (CYTK11n)
   DCMP C9H12N3O7P + DGTP C10H12N5O13P3 <=> DCDP C9H12N3O10P2 + DGDP C10H12N5O10P2  (nucleus)
   Genes: Cmpk1

81. Cytidylate kinase (dCMP,dCTP),nuclear (CYTK12n)
   DCMP C9H12N3O7P + DCTP C9H12N3O13P3 <=> 2 DCDP C9H12N3O10P2  (nucleus)
   Genes: Cmpk1

82. Cytidylate kinase (dCMP,dATP),nuclear (CYTK13n)
   DATP C10H12N5O12P3 + DCMP C9H12N3O7P <=> DADP C10H12N5O9P2 + DCDP C9H12N3O10P2  (nucleus)
   Genes: Cmpk1

83. Nucleoside-diphosphate kinase (ATP:dADP), nuclear (NDPK8n), EC 2.7.4.6
   ATP C10H12N5O13P3 + DADP C10H12N5O9P2 <=> ADP C10H12N5O10P2 + DATP C10H12N5O12P3  (nucleus)
   Genes: (Nme2 and Nme1) or (Nme1 and Nme2)

84. UMP kinase (dATP),nuclear (UMPK5n)
   DATP C10H12N5O12P3 + UMP C9H11N2O9P <=> DADP C10H12N5O9P2 + UDP C9H11N2O12P2  (nucleus)
   Genes: Cmpk1

85. Deoxycytidine kinase, nuclear (UTP) (DCK2n), EC 2.7.1.74
   Deoxycytidine + UTP C9H11N2O15P3 <=> DCMP C9H12N3O7P + H+ + UDP C9H11N2O12P2  (nucleus)
   Genes: Dck

86. Cytidylate kinase (dCMP),nuclear (CYTK2n), EC 2.7.4.13, 2.7.4.14, 2.7.4.25
   ATP C10H12N5O13P3 + DCMP C9H12N3O7P <=> ADP C10H12N5O10P2 + DCDP C9H12N3O10P2  (nucleus)
   Genes: Cmpk1

87. Cytidylate kinase (dCMP,GTP),nuclear (CYTK4n)
   DCMP C9H12N3O7P + GTP C10H12N5O14P3 <=> DCDP C9H12N3O10P2 + GDP C10H12N5O11P2  (nucleus)
   Genes: Cmpk1

88. Nucleoside-diphosphate kinase (ATP:dCDP), nuclear (NDPK7n), EC 2.7.4.6
   ATP C10H12N5O13P3 + DCDP C9H12N3O10P2 <=> ADP C10H12N5O10P2 + DCTP C9H12N3O13P3  (nucleus)
   Genes: (Nme2 and Nme1) or (Nme1 and Nme2)

89. UMP kinase (dCTP),nuclear (UMPK6n)
   DCTP C9H12N3O13P3 + UMP C9H11N2O9P <=> DCDP C9H12N3O10P2 + UDP C9H11N2O12P2  (nucleus)
   Genes: Cmpk1

90. Nucleoside-diphosphate kinase (ATP:UDP), nuclear (NDPK2n), EC 2.7.4.6
   ATP C10H12N5O13P3 + UDP C9H11N2O12P2 <=> ADP C10H12N5O10P2 + UTP C9H11N2O15P3  (nucleus)
   Genes: (Nme2 and Nme1) or (Nme1 and Nme2)

91. UMP kinase (UTP),nuclear (UMPK3n)
   UMP C9H11N2O9P + UTP C9H11N2O15P3 <=> 2 UDP C9H11N2O12P2  (nucleus)
   Genes: Cmpk1

92. UMP kinase (GTP),nuclear (UMPK4n)
   GTP C10H12N5O14P3 + UMP C9H11N2O9P <=> GDP C10H12N5O11P2 + UDP C9H11N2O12P2  (nucleus)
   Genes: Cmpk1

93. UMP kinase (dGTP),nuclear (UMPK7n)
   DGTP C10H12N5O13P3 + UMP C9H11N2O9P <=> DGDP C10H12N5O10P2 + UDP C9H11N2O12P2  (nucleus)
   Genes: Cmpk1

94. Nucleoside-diphosphate kinase (ATP:dGDP), nuclear (NDPK5n), EC 2.7.4.6
   ATP C10H12N5O13P3 + DGDP C10H12N5O10P2 <=> ADP C10H12N5O10P2 + DGTP C10H12N5O13P3  (nucleus)
   Genes: (Nme2 and Nme1) or (Nme1 and Nme2)

95. UMP kinase  nuclear (UMPKn), EC 2.7.4.4, 2.7.4.22, 2.7.4.14
   ATP C10H12N5O13P3 + UMP C9H11N2O9P <=> ADP C10H12N5O10P2 + UDP C9H11N2O12P2  (nucleus)
   Genes: Cmpk1

96. Deoxycytidine kinase, nuclear (ATP) (DCK1n), EC 2.7.1.74, 2.7.1.145, 2.7.1.213
   ATP C10H12N5O13P3 + Deoxycytidine <=> ADP C10H12N5O10P2 + DCMP C9H12N3O7P + H+  (nucleus)
   Genes: Dck

97. Deoxyadenosine deaminase, extracellular (DADAe), EC 3.5.4.4
   Deoxyadenosine + H2O + H+ => Deoxyinosine + Ammonium  (extracellular space)
   Genes: Ada

98. Deoxyuridine kinase (ATP:Deoxyuridine) (DURIK1), EC 2.7.1.145, 2.7.1.21
   ATP C10H12N5O13P3 + Deoxyuridine => ADP C10H12N5O10P2 + DUMP C9H11N2O8P + H+  (cytosol)
   Genes: Gm6091 or Tk2

99. Deoxyuridine phosphorylase (DURIPP), EC 2.4.2.3, 2.4.2.1, 2.4.2.4, 2.4.2.2
   Deoxyuridine + Phosphate <=> 2-Deoxy-D-ribose 1-phosphate + Uracil  (cytosol)
   Genes: Pnp2 or Upp2

100. ATP diphosphohydrolase (ATPH1e), EC 3.6.1.5
   ATP C10H12N5O13P3 + 2 H2O => AMP C10H12N5O7P + 2 H+ + 2 Phosphate  (extracellular space)
   Genes: Entpd2 or Entpd2 or Entpd1 or Entpd3 or Entpd6 or Entpd5

101. ATP diphosphohydrolase (ATPH2e), EC 3.6.1.5, 3.1.3.2, 3.6.1.9, 3.6.1.53, 3.6.1.15
   ADP C10H12N5O10P2 + H2O => AMP C10H12N5O7P + H+ + Phosphate  (extracellular space)
   Genes: Entpd2 or Entpd2 or Entpd1 or Entpd3 or Entpd6 or Entpd5

102. 3',5'-bisphosphate nucleotidase (BPNT), EC 3.1.3.7, 3.1.3.97
   H2O + Adenosine 3',5'-bisphosphate => AMP C10H12N5O7P + Phosphate  (cytosol)
   Genes: Bpnt1

103. Deoxycytidine kinase, mitochondrial (ATP) (DCK1m), EC 2.7.1.74, 2.7.1.145, 2.7.1.213
   ATP C10H12N5O13P3 + Deoxycytidine <=> ADP C10H12N5O10P2 + DCMP C9H12N3O7P + H+  (mitochondria)

104. Deoxycytidine deaminase, nuclear (DCYTDn), EC 3.5.4.5
   Deoxycytidine + H2O + H+ => Deoxyuridine + Ammonium  (nucleus)
   Genes: Aicda

105. Deoxyguanosine kinase (DGNSKm), EC 2.7.1.74, 2.7.1.145, 2.7.1.113
   ATP C10H12N5O13P3 + Deoxyguanosine => ADP C10H12N5O10P2 + DGMP C10H12N5O7P + H+  (mitochondria)
   Genes: Dguok or Dguok or Dguok or Dguok or Dguok

106. Deoxyguanylate kinase (dGMP:dATP) (mitochondrial) (DGK2m)
   DATP C10H12N5O12P3 + DGMP C10H12N5O7P <=> DADP C10H12N5O9P2 + DGDP C10H12N5O10P2  (mitochondria)

107. Nucleoside-diphosphate kinase, mitochondria (NDPK8m), EC 2.7.4.6
   ATP C10H12N5O13P3 + DADP C10H12N5O9P2 <=> ADP C10H12N5O10P2 + DATP C10H12N5O12P3  (mitochondria)
   Genes: Nme4

108. Nucleoside-diphosphate kinase (ATP:dGDP), mitochondrial (NDPK5m), EC 2.7.4.6
   ATP C10H12N5O13P3 + DGDP C10H12N5O10P2 <=> ADP C10H12N5O10P2 + DGTP C10H12N5O13P3  (mitochondria)
   Genes: Nme4

109. Guanosine kinase (mitochondrial) (GSNKm), EC 2.7.1.73
   ATP C10H12N5O13P3 + Guanosine => ADP C10H12N5O10P2 + GMP C10H12N5O8P + H+  (mitochondria)

110. Guanylate kinase (GMP:ATP), mitochondrial (GK1m), EC 2.7.4.8
   ATP C10H12N5O13P3 + GMP C10H12N5O8P <=> ADP C10H12N5O10P2 + GDP C10H12N5O11P2  (mitochondria)

111. Guanylate cyclase (GUACYC), EC 4.6.1.2, 4.6.1.1
   GTP C10H12N5O14P3 => 3',5'-Cyclic GMP + Diphosphate  (cytosol)
   Genes: (Gucy1a2 and Gucy1b1) or Npr2 or (Gucy1a1 and 2974) or Gucy2f or Npr2 or Gucy2c or Npr1 or (Gucy1a2 and 2974) or Gucy2e or (Gucy1a1 and Gucy1b1)

112. 3',5'-cyclic-nucleotide phosphodiesterase (PDE4), EC 3.1.4.35, 3.1.4.17
   3',5'-Cyclic GMP + H2O => GMP C10H12N5O8P + H+  (cytosol)
   Genes: Pde3a or Pde6c or Pde5a or Pde1a or Pde11a or Pde5a or Pde10a or (Pde6a and Pde6b and Pde6h) or Pde3b or Pde1c or Pde1a or Pde2a or Pde1b or Pde5a or Pde3b or (Pde6a and Pde6c and Pde6d and Pde6b and Pde6g)

113. Insosine kinase, mitochondrial (INSKm), EC 2.7.1.73
   ATP C10H12N5O13P3 + Inosine => ADP C10H12N5O10P2 + H+ + IMP C10H11N4O8P  (mitochondria)

114. Nucleoside-diphosphatase (UTP), extracellular (NDP8ex), EC 3.6.1.39, 3.6.1.5, 3.1.3.2, 3.6.1.15
   H2O + UTP C9H11N2O15P3 => H+ + Phosphate + UDP C9H11N2O12P2  (extracellular space)
   Genes: Cant1

115. Nucleoside-diphosphatase (UDP), extracellular (NDP7ex), EC 3.6.1.6, 3.6.1.5, 3.1.3.2, 3.6.1.9
   H2O + UDP C9H11N2O12P2 => H+ + Phosphate + UMP C9H11N2O9P  (extracellular space)
   Genes: Cant1

116. 5'-nucleotidase (UMP), extracellular (NTD2e), EC 3.1.3.5
   H2O + UMP C9H11N2O9P => Phosphate + Uridine  (extracellular space)
   Genes: Nt5e

117. Nucleoside-diphosphate kinase (ATP:GDP) (NDPK1), EC 2.7.4.6
   ATP C10H12N5O13P3 + GDP C10H12N5O11P2 <=> ADP C10H12N5O10P2 + GTP C10H12N5O14P3  (cytosol)
   Genes: Nme3 or Nme6 or (Nme2 and Nme1) or Nme7 or (Nme2 and Nme1) or Nme7

118. Nucleoside-diphosphate kinase (ATP dIDP) (NDPK10), EC 2.7.4.6
   ATP C10H12N5O13P3 + DIDP; 2'-deoxyinosine-5'-diphosphate(3-) <=> ADP C10H12N5O10P2 + DITP(4-)  (cytosol)
   Genes: Nme3 or (Nme2 and Nme1) or Nme6 or Nme7 or Nme7 or (Nme2 and Nme1)

119. Nucleoside triphosphate pyrophosphorylase (ditp) (NTPP10), EC 3.6.1.66, 3.6.1.-
   DITP(4-) + H2O => DIMP C10H12N4O7P + H+ + Diphosphate  (cytosol)
   Genes: Itpa or Itpa

120. 5'-nucleotidase (dIMP) (NTD12)
   DIMP C10H12N4O7P + H2O => Deoxyinosine + Phosphate  (cytosol)
   Genes: Nt5c

121. Nucleoside-diphosphate kinase (ATP:dIDP), mitochondrial (NDPK10m), EC 2.7.4.6
   ATP C10H12N5O13P3 + DIDP; 2'-deoxyinosine-5'-diphosphate(3-) <=> ADP C10H12N5O10P2 + DITP(4-)  (mitochondria)
   Genes: Nme4

122. Nucleoside-diphosphate kinase (ATP:dIDP), nuclear (NDPK10n), EC 2.7.4.6
   ATP C10H12N5O13P3 + DIDP; 2'-deoxyinosine-5'-diphosphate(3-) <=> ADP C10H12N5O10P2 + DITP(4-)  (nucleus)
   Genes: (Nme2 and Nme1) or (Nme1 and Nme2)

123. Nucleoside-diphosphate kinase (ATP:GDP), mitochondrial (NDPK1m), EC 2.7.4.6
   ATP C10H12N5O13P3 + GDP C10H12N5O11P2 <=> ADP C10H12N5O10P2 + GTP C10H12N5O14P3  (mitochondria)
   Genes: Nme4

124. Nucleoside-diphosphate kinase (ATP:GDP), nuclear (NDPK1n), EC 2.7.4.6
   ATP C10H12N5O13P3 + GDP C10H12N5O11P2 <=> ADP C10H12N5O10P2 + GTP C10H12N5O14P3  (nucleus)
   Genes: (Nme2 and Nme1) or (Nme1 and Nme2)

125. ATP:dTDP phosphotransferase, mitochondria (NDPK4m), EC 2.7.4.6
   ATP C10H12N5O13P3 + DTDP C10H13N2O11P2 <=> ADP C10H12N5O10P2 + DTTP C10H13N2O14P3  (mitochondria)
   Genes: Nme4

126. Nucleoside-diphosphate kinase (ATP:dTDP), nuclear (NDPK4n), EC 2.7.4.6
   ATP C10H12N5O13P3 + DTDP C10H13N2O11P2 <=> ADP C10H12N5O10P2 + DTTP C10H13N2O14P3  (nucleus)
   Genes: (Nme2 and Nme1) or (Nme1 and Nme2)

127. Nucleoside-diphosphate kinase (ATP:dUDP), nuclear (NDPK6n), EC 2.7.4.6
   ATP C10H12N5O13P3 + DUDP C9H11N2O11P2 <=> ADP C10H12N5O10P2 + DUTP C9H11N2O14P3  (nucleus)
   Genes: (Nme2 and Nme1) or (Nme1 and Nme2)

128. DUTP diphosphatase, nuclear (DUTPDPn), EC 3.6.1.-, 3.6.1.23, 3.6.1.9
   DUTP C9H11N2O14P3 + H2O => DUMP C9H11N2O8P + H+ + Diphosphate  (nucleus)
   Genes: Dut

129. ATP:dCDP phosphotransferase, mitochondria (NDPK7m), EC 2.7.4.6
   ATP C10H12N5O13P3 + DCDP C9H12N3O10P2 <=> ADP C10H12N5O10P2 + DCTP C9H12N3O13P3  (mitochondria)
   Genes: Nme4

130. Nucleoside diphosphate kinase  ATPIDP (NDPK9), EC 2.7.4.6
   ATP C10H12N5O13P3 + IDP C10H11N4O11P2 <=> ADP C10H12N5O10P2 + ITP C10H11N4O14P3  (cytosol)
   Genes: Nme3 or (Nme2 and Nme1) or Nme6 or Nme7 or Nme7 or (Nme2 and Nme1)

131. Nucleoside triphosphate pyrophosphorylase (itp) (NTPP9), EC 3.6.1.8, 3.6.1.-, 3.6.1.9
   H2O + ITP C10H11N4O14P3 => H+ + IMP C10H11N4O8P + Diphosphate  (cytosol)
   Genes: Itpa or Itpa

132. ATP:IDP phosphotransferase, mitochondria (NDPK9m), EC 2.7.4.6
   ATP C10H12N5O13P3 + IDP C10H11N4O11P2 <=> ADP C10H12N5O10P2 + ITP C10H11N4O14P3  (mitochondria)
   Genes: Nme4

133. Nucleoside-diphosphate kinase (ATP:IDP), nuclear (NDPK9n), EC 2.7.4.6
   ATP C10H12N5O13P3 + IDP C10H11N4O11P2 <=> ADP C10H12N5O10P2 + ITP C10H11N4O14P3  (nucleus)
   Genes: (Nme2 and Nme1) or (Nme1 and Nme2)

134. Nucleoside-diphosphatase (IDP), extracellular (NDP10ex), EC 3.6.1.6, 3.6.1.5, 3.6.1.64
   H2O + IDP C10H11N4O11P2 => H+ + IMP C10H11N4O8P + Phosphate  (extracellular space)
   Genes: Cant1

135. Nucleoside-diphosphatase (GDP), extracellular (NDP3ex), EC 3.6.1.6, 3.6.1.5, 3.6.1.42
   GDP C10H12N5O11P2 + H2O => GMP C10H12N5O8P + H+ + Phosphate  (extracellular space)
   Genes: Cant1

136. 5'-nucleotidase (GMP), extracellular (NTD9e), EC 3.1.3.5
   GMP C10H12N5O8P + H2O => Guanosine + Phosphate  (extracellular space)
   Genes: Nt5e

137. Nucleoside-diphosphatase (UDP), endoplasmic reticulum (NDP7er), EC 3.6.1.6, 3.6.1.5, 3.1.3.2, 3.6.1.9
   H2O + UDP C9H11N2O12P2 => H+ + Phosphate + UMP C9H11N2O9P  (endoplasmic reticulum)

138. Nucleoside-diphosphatase (UDP), Golgi apparatus (NDP7g), EC 3.6.1.6, 3.6.1.5, 3.1.3.2, 3.6.1.9
   H2O + UDP C9H11N2O12P2 => H+ + Phosphate + UMP C9H11N2O9P  (golgi apparatus)
   Genes: Entpd4

139. 5'-nucleotidase (UMP), mitochondrial (NTD2m), EC 3.1.3.5
   H2O + UMP C9H11N2O9P => Phosphate + Uridine  (mitochondria)
   Genes: Nt5m

140. 5'-nucleotidase (CMP), extracellular (NTD4e), EC 3.1.3.5, 3.1.3.91
   CMP C9H12N3O8P + H2O => Cytidine + Phosphate  (extracellular space)
   Genes: Nt5e

141. 5'-nucleotidase (AMP), extracellular (NTD7e), EC 3.1.3.5
   AMP C10H12N5O7P + H2O => Adenosine + Phosphate  (extracellular space)
   Genes: Nt5e

142. Adenosine deaminase, extracellular (ADAe), EC 3.5.4.4
   Adenosine + H2O + H+ => Inosine + Ammonium  (extracellular space)
   Genes: Ada

143. 5'-nucleotidase (dGMP) (NTD8), EC 3.1.3.5, 3.1.3.89
   DGMP C10H12N5O7P + H2O => Deoxyguanosine + Phosphate  (cytosol)
   Genes: Nt5c2 or Nt5c

144. Nucleoside-triphosphatase (GTP) (NTP3e), EC 3.6.1.5, 3.6.5.5, 3.6.1.15, 3.6.5.3, 3.6.5.1, 3.6.5.2, 3.6.5.6, 3.6.5.4
   GTP C10H12N5O14P3 + H2O => GDP C10H12N5O11P2 + H+ + Phosphate  (extracellular space)
   Genes: Cant1

145. Nucleoside triphosphate pyrophosphorylase (xtp) (NTPP11), EC 3.6.1.66, 3.6.1.-
   H2O + XTP => H+ + Diphosphate + Xanthosine 5'-phosphate  (cytosol)
   Genes: Itpa or Itpa

146. 3',5'-cyclic-nucleotide phosphodiesterase,Golgi (PDE1g), EC 3.1.4.53, 3.1.4.17
   CAMP C10H11N5O6P + H2O => AMP C10H12N5O7P + H+  (golgi apparatus)
   Genes: Pde10a

147. 3',5'-cyclic-nucleotide phosphodiesterase, Golgi (PDE4g), EC 3.1.4.35, 3.1.4.17
   3',5'-Cyclic GMP + H2O => GMP C10H12N5O8P + H+  (golgi apparatus)
   Genes: Pde10a

148. Sulfate adenylyltransferase (SADT), EC 2.7.7.4
   ATP C10H12N5O13P3 + H+ + Sulfate => Adenosine 5'-phosphosulfate + Diphosphate  (cytosol)
   Genes: Papss2 or Papss1

149. Adenylyl-sulfate kinase (ADSK), EC 2.7.1.25
   Adenosine 5'-phosphosulfate + ATP C10H12N5O13P3 => ADP C10H12N5O10P2 + H+ + 3'-Phosphoadenylyl sulfate  (cytosol)
   Genes: Papss2 or Papss1

150. 3'-Phospho-5'-adenylyl sulfate 3'-phosphohydrolase (BPNT2), EC 3.1.3.7
   H2O + 3'-Phosphoadenylyl sulfate => Adenosine 5'-phosphosulfate + Phosphate  (cytosol)
   Genes: Bpnt1

151. Thymidine kinase (ATP:thymidine) (TMDK1), EC 2.7.1.145, 2.7.1.21
   ATP C10H12N5O13P3 + Thymidine C10H14N2O5 => ADP C10H12N5O10P2 + DTMP C10H13N2O8P + H+  (cytosol)
   Genes: Tk2 or Gm6091

152. Thioredoxin reductase  NADPH (TRDRm), EC 1.8.1.9, 1.6.4.5
   H+ + Nicotinamide adenine dinucleotide phosphate - reduced + Oxidized thioredoxin => Nicotinamide adenine dinucleotide phosphate + Reduced thioredoxin  (mitochondria)
   Genes: Txnrd3 or Txnrd2 or Txnrd2 or Txnrd2

153. UMP kinase (mitochondrial, ATP) (UMPKm), EC 2.7.4.4, 2.7.4.22, 2.7.4.14
   ATP C10H12N5O13P3 + UMP C9H11N2O9P <=> ADP C10H12N5O10P2 + UDP C9H11N2O12P2  (mitochondria)

154. ATP:UDP phosphotransferase, mitochondria (NDPK2m), EC 2.7.4.6
   ATP C10H12N5O13P3 + UDP C9H11N2O12P2 <=> ADP C10H12N5O10P2 + UTP C9H11N2O15P3  (mitochondria)
   Genes: Nme4

155. Deoxyadenosine deaminase (DADA), EC 3.5.4.4
   Deoxyadenosine + H2O + H+ => Deoxyinosine + Ammonium  (cytosol)
   Genes: Ada

156. Deoxyadenosine kinase (DADNK), EC 2.7.1.74, 2.7.1.145, 2.7.1.76
   ATP C10H12N5O13P3 + Deoxyadenosine => ADP C10H12N5O10P2 + DAMP C10H12N5O6P + H+  (cytosol)

157. 5'-nucleotidase (dAMP) (NTD6), EC 3.1.3.5, 3.1.3.89
   DAMP C10H12N5O6P + H2O => Deoxyadenosine + Phosphate  (cytosol)
   Genes: Nt5c2

158. Deoxyuridine kinase (ATP:Deoxyuridine), mitochondrial (DURIK1m), EC 2.7.1.145, 2.7.1.21
   ATP C10H12N5O13P3 + Deoxyuridine => ADP C10H12N5O10P2 + DUMP C9H11N2O8P + H+  (mitochondria)
   Genes: Tk2

159. 5'-nucleotidase (dUMP),mitochondrial (NTD1m), EC 3.1.3.5, 3.1.3.89
   DUMP C9H11N2O8P + H2O => Deoxyuridine + Phosphate  (mitochondria)
   Genes: Nt5m

160. Uridylate kinase (dUMP), mitochondrial (URIDK2m), EC 2.7.4.13, 2.7.4.4, 2.7.4.9
   ATP C10H12N5O13P3 + DUMP C9H11N2O8P <=> ADP C10H12N5O10P2 + DUDP C9H11N2O11P2  (mitochondria)

161. ATP:dUDP phosphotransferase, mitochondria (NDPK6m), EC 2.7.4.6
   ATP C10H12N5O13P3 + DUDP C9H11N2O11P2 <=> ADP C10H12N5O10P2 + DUTP C9H11N2O14P3  (mitochondria)
   Genes: Nme4

162. DUTP diphosphatase (DUTPDPm), EC 3.6.1.-, 3.6.1.23, 3.6.1.9
   DUTP C9H11N2O14P3 + H2O => DUMP C9H11N2O8P + H+ + Diphosphate  (mitochondria)
   Genes: Dut

163. 5'-nucleotidase (dTMP), mitochondrial (NTD5m), EC 3.1.3.35, 3.1.3.89, 3.1.3.5
   DTMP C10H13N2O8P + H2O => Phosphate + Thymidine C10H14N2O5  (mitochondria)
   Genes: Nt5m

164. Thymidine kinase (ATP:thymidine) (TMDK1m), EC 2.7.1.145, 2.7.1.21
   ATP C10H12N5O13P3 + Thymidine C10H14N2O5 => ADP C10H12N5O10P2 + DTMP C10H13N2O8P + H+  (mitochondria)
   Genes: Tk2